Relations of Homo sapiens CFAP91 in Comparative Toxicogenomics Database, through Pathway Commons
Pathway Commons computed the links between genes from records about chemicals. Many just mean that two genes share a chemical or a treatment in the cited papers.

CFAP91 has its expression controlled by NOG [PMID 27188386].
CFAP91 has its state changed by CXCL8 [PMID 25435355, 28238931]; HSPA1A [PMID 25435355, 31730894].
CFAP91 is affected by 1-chloro-2,4-dinitrobenzene; 2-palmitoylglycerol [PMID 37199045]; N(alpha)-methyl-L-tryptophan [PMID 31054353]; S-(1,2-dichlorovinyl)-L-cysteine [PMID 35811015]; benzo[a]pyrene [PMID 25435355, 27901495]; bis(2-ethylhexyl) phthalate [PMID 31163220]; dorsomorphin [PMID 27188386]; entinostat [PMID 26272509]; lipopolysaccharide [PMID 35811015]; malathion [PMID 37047231]; mercury dibromide [PMID 26272509, 27188386]; methylmercury chloride [PMID 28001369]; nickel atom [PMID 24768652, 25583101]; p-chloromercuribenzoic acid [PMID 26272509, 27188386]; panobinostat [PMID 26272509, 27188386]; phenylmercury acetate [PMID 26272509, 27188386]; poly(amido amine) [PMID 23806026]; silicon dioxide [PMID 23806026]; testosterone [PMID 33359661]; trichostatin A [PMID 26272509, 27188386]; valproic acid [PMID 19101580, 23179753, 24383497, 24935251, 25979313, 26272509 and 1 more].